RILPL2 (Rab interacting lysosomal protein-like 2)
Signalling relations curated in SPIKE. Organism: Homo sapiens.

Downstream: RILPL2 activates (+) PAK1 by physical interaction [Lise 2009, PMID 19812310]
Interacts with: RILPL2 (Y2H) [PMID 16189514]; RILPL2 (Y2H) [PMID 16189514]; HEXD (Y2H) [PMID 16169070]; TUBB3 (Y2H) [PMID 16169070]